Text mining of the figure suggests these Homo sapiens genes: CAMKK2, IPMK, TSC2, RHEB, IFNG

Caption: Current mechanisms proposed for metformin in pathological pain. The mTOR/P70S6K/4E-BP1/rS6P pathway activates formation of the eIF4F complex and promotes aberrant translation in nociceptors during pathological pain. Also, activation of mitogen-activated protein kinase (MAPK), inflammation and protein kinase A (PKA) pathways lead to pain plasticity. Metformin acts as a disease-modifying drug by indirectly activating AMPK. Once activated, phosphorylated AMPK inhibits the mTORC1 pathways reversing pain plasticity and pathological pain. Metformin also inhibits glucagon actions to induce its antihyperglycemic effect in diabetic conditions. However, the role of this pathway on pain has not been explored. LKB1, Liver kinase B1; CaMKK2, Calcium/calmodulin-dependent protein kinase kinase 2; IPMK, Inositol polyphosphate multikinase; AMPK, AMP-activated protein kinase; Rheb, GTP-bound Rheb GTPase; mTORC1, Mechanistic target of rapamycin complex 1; P70S6K, 70 kDa ribosomal protein S6 kinase; 4E-BP1, Eukaryotic translation initiation factor 4E (eIF4E)–binding protein 1; rS6P, S6 ribosomal protein; eIF4F: Eukaryotic translation initiation factor 4F; nNOS, Neuronal nitric oxide synthase; NF-kβ: Nuclear factor kappa β; TNFα, Tumor necrosis factor α; IFNγ, interferon-γ.
Paper: Metformin: A Prospective Alternative for the Treatment of Chronic Pain. Guadalupe Del Carmen Baeza-Flores, et al. Front Pharmacol. 2020;11:558474. PMC7538784, F1
Pathway figure: Current mechanisms proposed for metformin in pathological pain
